5,6-dehydronorketamine
Equus caballus, Comparative Toxicogenomics Database, MeSH C033420

Interactions in context:
- CYP2B6 protein results in increased chemical synthesis of 5,6-dehydronorketamine (PMID 23142468)
